Relations of Homo sapiens NOTCH2NLA in Comparative Toxicogenomics Database, through Pathway Commons
Pathway Commons computed the links between genes from records about chemicals. Many just mean that two genes share a chemical or a treatment in the cited papers.

NOTCH2NLA has its expression controlled by INS [PMID 28628672]; NOG [PMID 27188386].
NOTCH2NLA is affected by 3-isobutyl-1-methyl-7H-xanthine [PMID 28628672]; 4,4'-sulfonyldiphenol [PMID 28628672]; Lactic Acid [PMID 30851411]; aflatoxin B1 [PMID 27153756]; benzo[a]pyrene [PMID 20064835]; benzo[a]pyrene diol epoxide I [PMID 19150397, 20018196]; bisphenol A [PMID 27156127, 28628672]; bisphenol F [PMID 28628672]; dexamethasone [PMID 28628672]; dorsomorphin [PMID 27188386]; doxorubicin [PMID 29803840]; entinostat [PMID 27188386]; formaldehyde [PMID 23649840]; indometacin [PMID 28628672]; methyl methanesulfonate [PMID 23649840]; pesticide [PMID 27406225]; polychlorobiphenyl [PMID 21334430]; sunitinib [PMID 31533062]; trichostatin A [PMID 24935251, 26272509, 27188386]; valproic acid [PMID 23179753, 29154799].
NOTCH2NLA is in a complex with ESR1.